Relations of Homo sapiens PRAMEF22 in Comparative Toxicogenomics Database, through Pathway Commons

PRAMEF22 is affected by Arsenic [PMID 25304211]; Resveratrol [PMID 23557933]; valproic acid [PMID 29154799].